SYTL1: innate immunity interactions
Curated in InnateDB. Organism: Homo sapiens.

- Phosphorylation of SYTL1 by AKT1 (phosphorylation reaction; AKT1 as enzyme, SYTL1 as enzyme target). in-gel kinase assay, PMID 15998322; protein kinase assay, PMID 15998322
- RAB27A interacts with SYTL1 (physical association). anti tag coimmunoprecipitation, epithelial cell, prostate cancer cell line, PMID 15998322; pull down, PMID 15998322; affinity chromatography technology, PMID 11980908; affinity chromatography technology, PMID 11773082; affinity chromatography technology, PMID 12590134
- SYTL1 interacts with GFI1 (physical association). two hybrid, PMID 19506020